RBM8A: innate immunity interactions
Curated in InnateDB. Organism: Homo sapiens.

- Phosphorylation of RBM8A by SRPK1 (phosphorylation reaction; SRPK1 as enzyme, RBM8A as enzyme target). protein kinase assay, PMID 23602568
- RBM8A interacts with APP (physical association). protein array, PMID 21832049
- RBM8A interacts with RNF2 (physical association). anti bait coimmunoprecipitation, epithelial cell, prostate gland, PMID 24457600; affinity chromatography technology, PMID 24457600
- RBM8A physically associates with RBM8A (physical association). protein array, PMID 20098747
- SUZ12 interacts with RBM8A (physical association). anti bait coimmunoprecipitation, epithelial cell, prostate gland, PMID 24457600; affinity chromatography technology, PMID 24457600